Extent to which glutamate (GLU) is oxidized in astrocytes seems to increase particularly during higher glutamate concentrations
Astrocytic Control of Biosynthesis and Turnover of the Neurotransmitters Glutamate and GABA. Arne Schousboe, et al. Front Endocrinol (Lausanne). 2013;4:102. PMC3744088, F6

The extent to which glutamate (GLU) is oxidized in astrocytes seems to increase particularly during higher glutamate concentrations. A net synthesis of tricarboxylic acid (TCA) cycle intermediates occurs when the initial reaction is catalyzed by glutamate dehydrogenase (GDH) which paves the way for the complete oxidation of the carbon skeleton of glutamate. This requires pyruvate recycling via the concerted action of malic enzyme (ME) and pyruvate dehydrogenase (PDH) converting malate into acetyl CoA producing NAD(P)H. Acetyl CoA is oxidized completely in one turn of the TCA cycle. A partial oxidation of glutamate is acquired when pyruvate (PYR) is reduced to lactate (LAC) instead of being oxidized to acetyl CoA. The redox state of the cell is likely important in the regulation of the destiny of the glutamate molecule. As an alternative to the activity of GDH, aspartate aminotransferase (AAT) facilitates the formation of α-ketoglutarate (α-KG) from glutamate at the expense of oxaloacetate (OAA); thus no net synthesis of TCA cycle intermediates is obtained. In contrast to the complete oxidation initiated by the activity of GDH, AAT enables the truncated TCA cycle which refers to the net synthesis of aspartate from glutamate, a pathway shown to accelerate during hypoglycemic conditions. All enzymes except ME and LDH are located in the mitochondria. PC, pyruvate carboxylase; CIT, citrate.

Candidate Homo sapiens genes, from OCR of the figure and alias matching: PC, CIT, MAL
